AHI1 (Abelson helper integration site 1)
Signalling relations curated in SPIKE. Organism: Homo sapiens.

- Interacts with: SMYD2 (Y2H) [PMID 17145710]